sigB regulon
Mycobacterium tuberculosis H37Rv, Abasy Atlas

Regulator gene: RNA polymerase sigma factor SigB

Activated targets (5):
- sigA, RNA polymerase sigma factor SigA: strong evidence
- sigK, ECF RNA polymerase sigma factor SigK: strong evidence
- sigD, ECF RNA polymerase sigma factor SigD: strong evidence
- sigG, ECF RNA polymerase sigma factor SigG: strong evidence
- sigL, ECF RNA polymerase sigma factor SigL: strong evidence
